NALF1 (Homo sapiens): relations recorded in Comparative Toxicogenomics Database
Pathway Commons computed the links between genes from records about chemicals. Many just mean that two genes share a chemical or a treatment in the cited papers.

NALF1 has its expression controlled by NOG [PMID 27188386].
NALF1 is affected by 8-Br-cAMP [PMID 22079614]; Arsenic [PMID 25304211]; aflatoxin B1 [PMID 27153756, 30157460]; aristolochic acid A [PMID 33212167]; benzo[a]pyrene [PMID 27901495]; benzo[e]pyrene [PMID 30157460]; bis(2-ethylhexyl) phthalate [PMID 31163220]; bisphenol A [PMID 31601247]; butanal [PMID 26079696]; cadmium atom [PMID 35301059]; dorsomorphin [PMID 27188386]; entinostat [PMID 26272509, 27188386]; fulvestrant [PMID 31601247]; lead(0) [PMID 28903495]; methapyrilene [PMID 30157460]; methylmercury chloride [PMID 28001369]; p-chloromercuribenzoic acid [PMID 26272509, 27188386]; panobinostat [PMID 26272509, 27188386]; phenylmercury acetate [PMID 26272509, 27188386]; silicon dioxide [PMID 23806026]; sunitinib [PMID 31533062]; trichostatin A [PMID 24935251, 26272509, 27188386]; triclosan [PMID 30510588]; valproic acid [PMID 23179753, 25979313, 27188386].